Purine Degradation (SMP0001901, PW001887)

Organism: Escherichia coli
Category: Metabolite Pathway / Metabolic

Steps:
1. Pseudouridine + Adenosine triphosphate => Adenosine diphosphate + Hydrogen Ion + Pseudouridine 5'-phosphate; catalysed by Pseudouridine kinase (psuK); EC 2.7.1.83
2. Water + Pseudouridine 5'-phosphate => Uracil + D-ribofuranose 5-phosphate; catalysed by Pseudouridine-5'-phosphate glycosidase (psuG); EC 4.2.1.70

Proteins:
Pseudouridine kinase (psuK, P30235); Pseudouridine-5'-phosphate glycosidase (psuG, P33025)

Metabolites:
Adenosine diphosphate; Adenosine triphosphate; D-ribofuranose 5-phosphate; Hydrogen Ion; Pseudouridine; Pseudouridine 5'-phosphate; Uracil; Water

Description:
Pseudouridine is phosphorylated by interacting with atp and a psuK resulting in the release of an ADP, a hydrogen ion and a pseudouridine 5'-phosphate. The latter compound then reacts with water through a pseudouridine 5'-phosphate glycosidase resulting in the release of  a uracil and D-ribofuranose 5-phosphate

References:
PMID 4882030, PMID 4912525, PMID 11720289, PMID 12581659, PMID 9425056, PMID 18591240, PMID 10428788, PMID 4334133, PMID 9278503, PMID 16738553, PMID 3076173